Curated chemical-gene interactions, Comparative Toxicogenomics Database
Organism: Rattus norvegicus

Interactions in context:
- CYP1A1 protein affects the metabolism of the compound (PMID 2180560)
- CYP1A2 protein affects the metabolism of the compound (PMID 2180560)
- NQO1 protein results in increased reduction of the compound (PMID 1774770)
- NQO1 protein results in increased susceptibility to the compound (PMID 1774770)

Compound: 1,8-dinitropyrene (MeSH C033310)
